GHSR (growth hormone secretagogue receptor)
Signalling relations curated in SPIKE. Organism: Homo sapiens.

- Member of: Rhodopsin-beta (family)